Serine, Glycine, Cysteine biosynthesis

Source: MetaCrop pathway diagram (crop plants)
Compartment: plastid

Processes:
1. NAD+ + 3-phospho-D-glycerate => NADH + 3-phosphonooxypyruvate
   catalysed by: phosphoglycerate dehydrogenase (EC 1.1.1.95)
2. 3-phosphonooxypyruvate + L-glutamate => 2-oxoglutarate + 3-phosphoserine
   catalysed by: phosphoserine transaminase (EC 2.6.1.52)
3. 3-phosphoserine => P + L-serine
   catalysed by: phosphoserine phosphatase (EC 3.1.3.3)
4. acetyl-CoA + L-serine => CoA + O-acetyl-L-serine
   catalysed by: serine O-acetyltransferase (EC 2.3.1.30)
5. H2S + O-acetyl-L-serine => L-cysteine + acetate
   catalysed by: cysteine synthase (EC 2.5.1.47)
6. tetrahydrofolate + L-serine <=> 5,10-methylenetetra- hydrofolate + L-glycine
   catalysed by: glycine hydroxymethyltransferase (EC 2.1.2.1)
